IGFBP2 Is a Potential Master Regulator Driving the Dysregulated Gene Network Responsible for Short Survival in Glioblastoma Multiforme
IGFBP2 Is a Potential Master Regulator Driving the Dysregulated Gene Network Responsible for Short Survival in Glioblastoma Multiforme. Manasa Kalya, et al. Front Genet. 2021;12:670240. PMC8239365, F5

A diagram combining prior knowledge about the role of IGFBP2 in GBM and the gene regulatory network developed in the study. The hexagons are master regulators identified in our analysis. All the intermediates of the gene regulatory network are colored red if upregulated in STS and black if not present in the network. Dotted black line indicates the knowledge is through literature and continuous black line if known through gene regulatory network. Blue dotted lines represent gene regulatory connections between master regulators and their corresponding genes transcribed by target transcription factors. VEGFA, PDGFA, IGFs, and IL-31 activate RAF/MEK/ERK signaling, which mediate cell survival through PI3K-AKT pathway (; ). MEK2/RAF1/ERK5 and AKT-1 are found to be upregulated in STS, suggestive of activated ERK signaling, which can contribute to drug resistance (; ). IGFBP2 activates IGFR either by increasing bioavailability of IGFs or by direct interaction with its functional domain. Integrin acts as receptor for IGFBP2 extracellular signals (; ) and modulates NF-κB signaling. IGFBP2 by nuclear translocation () is involved in transcriptional regulation of the VEGF gene and modulates angiogenesis (). STAT3 and NF-κB are said to be the two major downstream transcription factors of IGFBP2 that direct tumorigenic intracellular signaling () via EGFR signaling. Oncostatin M, a receptor for cytokine IL31, is a regulator of EGFR signaling (). FRA-1 is required for AKT activation in cancers to promote AKT-dependent cell growth (). NF-κB can regulate AP1 (FOS and JUN) thereby VEGF expression in pancreatic tumor cell lines (). All the five master regulators have binding sites for FRA-1. In the figure, we depicted the possible positive feedback loop between FRA-1 and the master regulators to orchestrate a complex tumorigenic program of invasiveness, migration, drug resistance, and angiogenesis.

Possible Homo sapiens genes, matched automatically to the figure's text: JAK1, JAK2, OSMR, STAT3, VEGFA, STAT1, MMP9, MMP2, EGFR, IGF1R, JUN, IGFBP2, PDGFA, PTEN, AKT1, MTOR, AEBP1
